MNXR149073: Octanoyl-[acyl-carrier protein]:malonyl-[acyl-carrier-protein] C-acyltransferase (decarboxylating)

Reaction: CO2 (MNXM13) + 3-oxodecanoyl-acp (MNXM728595) + ACP (MNXM740696) = Octanoyl-ACP (MNXM728540) + Malonyl-acyl-carrierprotein- (MNXM731940)
Not balanced or not checked.
EC numbers: 2.3.1.179 (beta-ketoacyl-[acyl-carrier-protein] synthase II); 2.3.1.180 (beta-ketoacyl-[acyl-carrier-protein] synthase III); 2.3.1.41 (beta-ketoacyl-[acyl-carrier-protein] synthase I); 2.3.1.85 (fatty-acid synthase system); 2.3.1.86 (fatty-acyl-CoA synthase system)

The same reaction in each source database:
- ModelSEED rxn05343 (Octanoyl-[acyl-carrier protein]:malonyl-[acyl-carrier-protein] C-acyltransferase (decarboxylating); 3-oxo-decanoyl-[acyl-carrier protein] synthase; 3-oxoacyl-[acyl-carrier-protein] synthase; 3-oxoacyl-[acyl-carrier-protein] synthase (n-C10:0); 3-oxoacyl-[acyl-carrier-protein] synthase III, beta-ketoacyl-ACP synthase III / 3-ketoacyl-acyl carrier protein synthase III (KAS III); 3-oxoacyl-[acyl-carrier-protein] synthase homolog; 3oxoacyl-acp synthase (c10:0); C-acyltransferase (decarboxylating); Octanoyl-[acyl-carrier protein]:malonyl-[acyl-carrier-protein]; R04960): Octanoyl-ACP + Malonyl-acyl-carrierprotein- = CO2 + 3-oxodecanoyl-acp + ACP
- ModelSEED rxn25642 (3-oxo-decanoyl-[acyl-carrier protein] synthase; 3-oxoacyl-[acyl-carrier-protein] synthase; 3-oxoacyl-[acyl-carrier-protein] synthase (n-C10:0); 3-oxoacyl-[acyl-carrier-protein] synthase III, beta-ketoacyl-ACP synthase III / 3-ketoacyl-acyl carrier protein synthase III (KAS III); 3-oxoacyl-[acyl-carrier-protein] synthase homolog; 3oxoacyl-acp synthase (c10:0); C-acyltransferase (decarboxylating); Octanoyl-[acyl-carrier protein]:malonyl-[acyl-carrier-protein]; Octanoyl-[acyl-carrier protein]:malonyl-[acyl-carrier-protein] C-acyltransferase (decarboxylating); RXN-9527.m): Octanoyl-ACP + Malonyl-acyl-carrierprotein- = CO2 + 3-oxodecanoyl-acp + ACP
- ModelSEED rxn31271 (3-oxoacyl-[acyl-carrier-protein] synthase III, chloroplast / beta-ketoacyl-ACP synthase III / 3-ketoacyl-acyl carrier protein synthase III (KAS III); 3-oxo-decanoyl-[acyl-carrier protein] synthase; 3-oxoacyl-[acyl-carrier-protein] synthase; 3-oxoacyl-[acyl-carrier-protein] synthase (n-C10:0); 3-oxoacyl-[acyl-carrier-protein] synthase III, beta-ketoacyl-ACP synthase III / 3-ketoacyl-acyl carrier protein synthase III (KAS III); 3-oxoacyl-[acyl-carrier-protein] synthase homolog; 3oxoacyl-acp synthase (c10:0); C-acyltransferase (decarboxylating); Octanoyl-[acyl-carrier protein]:malonyl-[acyl-carrier-protein]; Octanoyl-[acyl-carrier protein]:malonyl-[acyl-carrier-protein] C-acyltransferase (decarboxylating); R_R04960_p): Octanoyl-ACP + Malonyl-acyl-carrierprotein- = CO2 + 3-oxodecanoyl-acp + ACP
- ModelSEED rxn38486 (3-oxo-decanoyl-[acyl-carrier protein] synthase; 3-oxoacyl-[acyl-carrier-protein] synthase; 3-oxoacyl-[acyl-carrier-protein] synthase (n-C10:0); 3-oxoacyl-[acyl-carrier-protein] synthase III, beta-ketoacyl-ACP synthase III / 3-ketoacyl-acyl carrier protein synthase III (KAS III); 3-oxoacyl-[acyl-carrier-protein] synthase homolog; 3oxoacyl-acp synthase (c10:0); C-acyltransferase (decarboxylating); Octanoyl-[acyl-carrier protein]:malonyl-[acyl-carrier-protein]; Octanoyl-[acyl-carrier protein]:malonyl-[acyl-carrier-protein] C-acyltransferase (decarboxylating); RXN-9527.e): Octanoyl-ACP + Malonyl-acyl-carrierprotein- = CO2 + 3-oxodecanoyl-acp + ACP
